Cytochalasin D
Mus musculus, Comparative Toxicogenomics Database, MeSH D015638

Cytochalasin D results in increased phosphorylation of protein:
- Abl1 (PMID 21900236)

Cytochalasin D results in decreased expression of mRNA:
- Nlrp3 (PMID 37062408)

Interactions in context:
- EGF protein inhibits the reaction [Cytochalasin D results in increased phosphorylation of ABL1 protein] (PMID 21900236)
- Cytochalasin D inhibits the reaction [Quartz results in increased import of IL1A protein] (PMID 36840754)
- Cytochalasin D promotes the reaction [Quartz results in increased secretion of IL1A protein] (PMID 36840754)
- Cytochalasin D inhibits the reaction [[Air Pollutants results in increased abundance of Particulate Matter] which results in increased expression of IL1B mRNA] (PMID 37062408)
- Cytochalasin D inhibits the reaction [Coal Ash results in increased secretion of IL1B protein] (PMID 38000727)
- Cytochalasin D inhibits the reaction [[Lipopolysaccharides co-treated with Silicon Dioxide] results in increased cleavage of and results in increased secretion of IL1B protein] (PMID 18604214)
- Cytochalasin D inhibits the reaction [[Lipopolysaccharides co-treated with Uric Acid] results in increased cleavage of and results in increased secretion of IL1B protein] (PMID 18604214)
- IVNS1ABP gene mutant form results in increased susceptibility to Cytochalasin D (PMID 15485691)
- Cytochalasin D inhibits the reaction [Quartz results in increased activity of and results in increased secretion of LDHA protein] (PMID 36840754)
- Cytochalasin D inhibits the reaction [[Air Pollutants results in increased abundance of Particulate Matter] which results in increased expression of NLRP3 mRNA] (PMID 37062408)
- Cytochalasin D inhibits the reaction [Lipopolysaccharides results in increased expression of TNF mRNA] (PMID 8409756)
- Cytochalasin D inhibits the reaction [Lipopolysaccharides results in increased secretion of TNF protein] (PMID 8409756)

Effects on cell and tissue processes:
- Cytochalasin D results in increased adipose tissue development, in Embryonic Stem Cells (PMID 20148318)
- Cytochalasin D inhibits the reaction [indium trichloride results in decreased cell growth], in Macrophages, Alveolar (PMID 29484482)
- Cytochalasin D results in decreased enucleate erythrocyte maturation, in Fetus, Liver, Erythroblasts (PMID 22271892)
- Cytochalasin D inhibits the reaction [Dust results in increased positive regulation of cell death], in Macrophages, Cell Line (PMID 25735930)
- Cytochalasin D inhibits the reaction [Industrial Waste results in increased positive regulation of cell death], in Macrophages, Cell Line (PMID 25735930)
